microRNA: hsa-miR-423-3p
Species: Homo sapiens
Database: DIANA-TarBase

Experimentally supported targets (72):
ACACA, ACTB, ADSS2, ATP6V1B2, B4GALNT3, C22orf42, CBX7, CDK17, EIF3B, EWSR1, FEM1A, FOS, GANAB, GARS1, GNAS, H1-4, H3C10, H3C3, HAPSTR1, HAS3, HIVEP2, HSPA1A, HTT, JUNB, KBTBD8,
KCNMA1, KCTD2, KDSR, KIAA0319L, KIAA1671, MAP1B, MAP3K5, MEX3C, MRFAP1, MRPL4, MTDH, MTHFD1L, MYC, MYL9, NCAM1, NUP133, PARP4, PEA15, PGS1, PML, POLR3H, POM121, PPL, PUS3, RBM4,
RCN2, RIPK2, RNF111, RPLP1, RUNX1, SMG8, SRSF1, SSH2, STARD7, TAGLN2, TBC1D25, TBCE, TMEM250, TMOD3, TNPO2, TPR, UBA1, WIZ, WNK1, YWHAQ, ZC3H4, ZFP36L2
